Compound: Palmitoylglycerone phosphate
KEGG compound C01192

## Properties
- Formula: C19H37O7P
- Exact mass: 408.2277
- Mol weight: 408.47

## Reactions
- 1-Palmitoylglycerol 3-phosphate + NADP+ <=> Palmitoylglycerone phosphate + NADPH + H+ (R03357, EC 1.1.1.101)

## Classification
- Lipids > GP  Glycerophospholipids > GP00 Other Glycerophospholipids

## Cross-references
- PubChem: 4418
- ChEBI: 17868
- LIPIDMAPS: LMGP00000063
- NIKKAJI: J1.063.182C
